Possible Homo sapiens genes, matched automatically to the figure's text: NKILA, STAT3, STAT6, FOXP3, SNHG15, IGF2BP2, PRKDC, FOS, USP7, HOTAIR, PTEN, DUSP2, ALOX15, MT-CO2

Caption: Molecular mechanisms of ncRNAs in gastric cancer immunotherapy. (A) Immune cell infiltration modulation: LncRNA NKILA suppresses T cell apoptosis and tumor proliferation by inhibiting the NF-κB pathway. Circ_0008287 binds to miR-548c-3, relieving its inhibition of CLIC1 and thereby promoting immune cell apoptosis and accelerating tumor progression. MiR-34a interacts with MKL1 to repress FOXP3, facilitating tumor cell proliferation. CircATP8A1 enhances STAT6-mediated M2 macrophage polarization by sponging miR-1-3p. Conversely, EGCG inhibits STAT3-dependent PLXNC1 expression, reducing miR-92b-5p levels and suppressing M2 polarization. Exosomal miR-552-5p represses NKG2D and NKp46 transcription, thereby impairing NK cell cytokine production (IFN-γ, TNF-α, perforin, and granzyme B). IL-2-stimulated NK cells downregulate GAS5 lncRNA expression. (B) Immune checkpoint regulation: CircRHBDD1 stabilizes PD-L1 mRNA expression via IGF2BP2. Hsa_circ_0136666 relieves miR-375-mediated suppression of PRKDC by enhancing PD-L1 phosphorylation. Collectively, these mechanisms elevate PD-L1 expression, promoting immune evasion. LncRNAs (NUTM2A-AS1/miR-376a, SNHG15/miR-141, and PROX1-AS1/miR-877-5p) upregulate PD-L1 to accelerate the progression of gastric cancer. In contrast, lncRNA LOC339059 inhibits c-Myc-dependent IL-6 transcription, thereby suppressing STAT3 phosphorylation and PD-L1 activation, ultimately impairing macrophage polarization and the activation of gastric cancer cells. (C) Tumor microenvironment reprogramming: In tumor angiogenesis, the lncRNA CRART16/miR-122-5p axis activates FOS-mediated VEGF/VEGFR2 signaling. MiR-23a promotes PI3K/Akt activation by targeting PTEN. Exosome-transferred miR-519a-3p induces DUSP2/MAPK/ERK-mediated M2 polarization, triggering the secretion of pro-angiogenic cytokines (TGF-β, VEGFA, VEGFD). In extracellular matrix remodeling, lncRNA HOTAIR and miR-29a-3p modulate COL5A1 expression, with the overexpression of HOTAIR promoting collagen deposition and ECM stiffening, while miR-29a-3p counteracts this effect. ECM stiffening impairs immune cell infiltration and facilitates tumor proliferation. In addition, USP7 deubiquitinates hnRNPA1 in CAFs, enabling the transfer of exosomal miR-522 to tumor cells, where it inhibits ALOX15, reduces lipid-ROS production, and suppresses ferroptosis. COX-2/HIF-1α-activated miRNA-205 induces IL-6 secretion and promotes EMT progression. MiR-192-5p activates RB1/NF-κBp65 signaling, thereby enhancing IL-10 secretion and regulating Treg differentiation and EMT
Paper: Non-coding RNAs in gastric cancer immunotherapy: mechanisms and clinical implications. Haotian Dong, et al. Front Immunol. 2025;16(NA). PMC12602441, F4
Pathway figure: Molecular mechanisms of ncRNAs in gastric cancer immunotherapy
